Possible pathway of quercetin on anti-atherosclerotic function
Therapeutic Potential of Quercetin as an Antiatherosclerotic Agent in Atherosclerotic Cardiovascular Disease: A Review. Qian Deng, et al. Evid Based Complement Alternat Med. 2020;2020:5926381. PMC7292974, F3

The possible pathway of quercetin on anti-atherosclerotic function.
